3,5-dichloroaniline
Rattus norvegicus, Comparative Toxicogenomics Database, MeSH C037267

Effects on cell and tissue processes:
- 2-thiomalic acid inhibits the reaction [3,5-dichloroaniline results in decreased membrane organization], in Kidney Cortex, Cells, Cultured (PMID 26808022)
- 3,5-dichloroaniline results in decreased membrane organization, in Kidney Cortex, Cells, Cultured (PMID 26808022)
- Acetylcysteine inhibits the reaction [3,5-dichloroaniline results in decreased membrane organization], in Kidney Cortex, Cells, Cultured (PMID 26808022)
- alpha-Tocopherol inhibits the reaction [3,5-dichloroaniline results in decreased membrane organization], in Kidney Cortex, Cells, Cultured (PMID 26808022)
- Ascorbic Acid inhibits the reaction [3,5-dichloroaniline results in decreased membrane organization], in Kidney Cortex, Cells, Cultured (PMID 26808022)
- Glutathione inhibits the reaction [3,5-dichloroaniline results in decreased membrane organization], in Kidney Cortex, Cells, Cultured (PMID 26808022)
- Indomethacin inhibits the reaction [3,5-dichloroaniline results in decreased membrane organization], in Kidney Cortex, Cells, Cultured (PMID 26808022)
- Methimazole inhibits the reaction [3,5-dichloroaniline results in decreased membrane organization], in Kidney Cortex, Cells, Cultured (PMID 26808022)
- Metyrapone inhibits the reaction [3,5-dichloroaniline results in decreased membrane organization], in Kidney Cortex, Cells, Cultured (PMID 26808022)
- octylamine inhibits the reaction [3,5-dichloroaniline results in decreased membrane organization], in Kidney Cortex, Cells, Cultured (PMID 26808022)
- Piperonyl Butoxide inhibits the reaction [3,5-dichloroaniline results in decreased membrane organization], in Kidney Cortex, Cells, Cultured (PMID 26808022)
- Pyruvic Acid inhibits the reaction [3,5-dichloroaniline results in decreased membrane organization], in Kidney Cortex, Cells, Cultured (PMID 26808022)
